Adpgk (MGI:MGI:1919391)
GO-CAM causal activity model. Organism: Mus musculus.

Annotated activities:
- Adpgk has ADP-specific glucokinase activity [PMID 26555263]
- Adpgk acts causally upstream of or within glucose metabolic process [PMID 26555263]